MNXR94841: 3,4-Dihydroxymandelaldehyde:NADP+ oxidoreductase

Reaction: (R)-3,4-dihydroxymandelaldehyde + NADP(+) + H2O = 2 H(+) + (R)-3,4-dihydroxymandelate + NADPH
Mass and charge balanced.
Compounds:
- (R)-3,4-dihydroxymandelaldehyde (MNXM1633; chebi:180943), C8H8O4, charge 0, SMILES O=C[C@H](O)C1=CC(O)=C(O)C=C1
- NADP(+) (MNXM5; chebi:58349), C21H25N7O17P3, charge -3, SMILES NC(=O)C1=CC=C[N+]([C@@H]2O[C@H](COP(=O)([O-])OP(=O)([O-])OC[C@H]3O[C@@H](N4C=NC5=C4N=CN=C5N)[C@H](OP(=O)([O-])[O-])[C@@H]3O)[C@@H](O)[C@H]2O)=C1
- H2O (WATER; mnx:WATER), H2O, charge 0, SMILES [H]O[H]
- H(+) (MNXM1; mnx:PROTON), H, charge 1, SMILES [H+]
- (R)-3,4-dihydroxymandelate (MNXM3473; chebi:180944), C8H7O5, charge -1, SMILES O=C([O-])[C@H](O)C1=CC(O)=C(O)C=C1
- NADPH (MNXM738702; chebi:57783), C21H26N7O17P3, charge -4, SMILES NC(=O)C1=CN([C@@H]2O[C@H](COP(=O)([O-])OP(=O)([O-])OC[C@H]3O[C@@H](N4C=NC5=C4N=CN=C5N)[C@H](OP(=O)([O-])[O-])[C@@H]3O)[C@@H](O)[C@H]2O)C=CC1
EC numbers: 1.2.1.5 (aldehyde dehydrogenase [NAD(P)(+)])

The same reaction in each source database:
- BiGG 34DHXMANDACOX_NADP (3,4-Dihydroxymandelaldehyde:NADP+ oxidoreductase): 2 H+ + Nicotinamide adenine dinucleotide phosphate - reduced + 3,4-Dihydroxymandelate = H2O H2O + Nicotinamide adenine dinucleotide phosphate + 3,4-Dihydroxymandelaldehyde
- BiGG r0753 (3,4-Dihydroxymandelaldehyde:NADP+ oxidoreductase Tyrosine metabolism): 2 H+ + Nicotinamide adenine dinucleotide phosphate - reduced + 3,4-Dihydroxymandelate = H2O H2O + Nicotinamide adenine dinucleotide phosphate + 3,4-Dihydroxymandelaldehyde
- KEGG R04883 (3,4-dihydroxymandelaldehyde:NADP+ oxidoreductase): 3,4-Dihydroxymandelaldehyde + NADP+ + H2O <=> 3,4-Dihydroxymandelate + NADPH + H+
- ModelSEED rxn03336 (3,4-Dihydroxymandelaldehyde:NADP+ oxidoreductase; R04883): H2O + NADP + 3,4-Dihydroxymandelaldehyde = NADPH + 2 H+ + Dihydroxymandelic acid
- VMH 34DHXMANDACOX_NADP_: Water + Nicotinamide adenine dinucleotide phosphate + 3,4-Dihydroxymandelaldehyde => 2 h + Nicotinamide adenine dinucleotide phosphate - reduced + 3,4-Dihydroxymandelate
- VMH r0753: Water + Nicotinamide adenine dinucleotide phosphate + 3,4-Dihydroxymandelaldehyde => 2 h + Nicotinamide adenine dinucleotide phosphate - reduced + 3,4-Dihydroxymandelate
